EC 1.5.1.20: methylenetetrahydrofolate reductase [NAD(P)H] (BRENDA) (part 6 of 6)

Forges, T.; Chery, C.; Audonnet, S.; Feillet, F.; Gueant, J.L. Life-threatening methylenetetrahydrofolate reductase (MTHFR) deficiency with extremely early onset: characterization of two novel mutations in compound heterozygous patients (2010), Mol. Genet. Metab., 100, 143-148.
Organisms: Homo sapiens
Variants: analysis of two mutations in MTHFR gene in compound heterozygous patients with extremely low or undetectable enzyme activity. Mutation c.523G>A leads to an Ala>Thr transition in the catalytic domain of the enzyme, mutation c.1166G>A induces alternative splicing of exon 7 at the junction of the catalytic and regulatory domains. Both parents carry only one of these mutations and present with moderate and intermediate hyperhomocysteinemia, respectively, without neurological symptoms
Subunits: x * 77000, SDS-PAGE, x * 70000, SDS-PAGE of MTHFR mutant c.523G>A or mutant c.1166G>A
Molecular weight: 70000 Da (x * 77000, SDS-PAGE, x * 70000, SDS-PAGE of MTHFR mutant c.523G>A or mutant c.1166G>A); 77000 Da (x * 77000, SDS-PAGE, x * 70000, SDS-PAGE of MTHFR mutant c.523G>A or mutant c.1166G>A)

Trimmer, E. Methylenetetrahydrofolate reductase: Biochemical characterization and medical significance (2013), Curr. Pharm. Des., 19, 2574-2593.
Organisms: Homo sapiens
Natural substrates and products: 5,10-methylenetetrahydrofolate + NAD(P)H + H+ -> 5-methyltetrahydrofolate + NAD(P)+
Cofactors: NADH; NADPH
Function: malfunction (mutations in the enzyme lead to hyperhomocysteinemia. A C677T polymorphism is associated with an increased risk for the development of cardiovascular disease, Alzheimer's disease, and depression in adults and of neural tube defects in the fetus); metabolism (the enzyme plays a key role in folate metabolism and in the homeostasis of homocysteine)
Variants: a C677T polymorphism is associated with an increased risk for the development of cardiovascular disease, Alzheimers disease, and depression in adults and of neural tube defects in the fetus
Names used: MTHFR

Frandsen, R.J.; Albertsen, K.S.; Stougaard, P.; Sorensen, J.L.; Nielsen, K.F.; Olsson, S.; Giese, H. Methylenetetrahydrofolate reductase activity is involved in the plasma membrane redox system required for pigment biosynthesis in filamentous fungi (2010), Eukaryot. Cell, 9, 1225-1235.
Organisms: Aspergillus nidulans, Aspergillus nidulans W-12, Fusarium graminearum, Fusarium graminearum PH-1
Natural substrates and products: 5,10-methylenetetrahydrofolate + NAD(P)H + H+ -> 5-methyltetrahydrofolate + NAD(P)+ [Aspergillus nidulans, Fusarium graminearum, Aspergillus nidulans W-12, Fusarium graminearum PH-1]
Cofactors: FAD [Aspergillus nidulans, Fusarium graminearum]; NADH [Aspergillus nidulans, Fusarium graminearum]; NADPH [Aspergillus nidulans, Fusarium graminearum]
Function: physiological function (enzyme activity is involved in the plasma membrane redox system required for pigment biosynthesis in filamentous fungi) [Aspergillus nidulans, Fusarium graminearum]
Names used: MET13 [Aspergillus nidulans, Fusarium graminearum]; MTHFR [Aspergillus nidulans, Fusarium graminearum]

Yu, L.; Xu, J.; Liu, L.; Bian, X.; Liu, Y. Purification and catalytic properties of methylenetetrahydrofolate reductase (2011), Pharm. Biotechnol., 18, 300-303+307.
Organisms: Sus scrofa
Natural substrates and products: 5,10-methylenetetrahydrofolate + NADPH + H+ -> 5-methyltetrahydrofolate + NADP+
Cofactors: NADPH (the optimum concentration is 1.2 mM)
Inhibitors (-): S-adenosylmethionine
KM: 0.0703 mM for 5,10-methylenetetrahydrofolate (at pH 6.8 and 37°C)
Source tissue: liver
pH optimum: 6.8
Temperature optimum: 37 °C
Purification: salting out and DEAE Sepharose column chromatography
Names used: MTHFR

Igari, S.; Ohtaki, A.; Yamanaka, Y.; Sato, Y.; Yohda, M.; Odaka, M.; Noguchi, K.; Yamada, K. Properties and crystal structure of methylenetetrahydrofolate reductase from Thermus thermophilus HB8 (2011), PLoS ONE, 6, e23716.
Organisms: Thermus thermophilus, Thermus thermophilus HB8 / ATCC 27634 / DSM 579
Protein: TTHA0327 (Q5SLG6) [Thermus thermophilus, Thermus thermophilus HB8 / ATCC 27634 / DSM 579]
Natural substrates and products: (6R)-5,10-methylenetetrahydrofolate + NAD(P)H + H+ <=> (6S)-5-methyltetrahydrofolate + NAD(P)+ [Thermus thermophilus, Thermus thermophilus HB8 / ATCC 27634 / DSM 579]
Cofactors: FAD (the enzyme contains one FAD prosthetic group bound per dimer. Km for FAD is 0.005 mM. The enzyme activity of the FAD-replete enzyme is approximately 50% compared to the normal purified enzyme) [Thermus thermophilus]; NADH [Thermus thermophilus]; NADPH [Thermus thermophilus]
KM: 0.18 mM for (6R)-5,10-methylenetetrahydrofolate (at pH 7.0 and 50°C) [Thermus thermophilus]
Variants: A222V (the mutant shows enhanced instability upon loss of FAD) [Thermus thermophilus]
Subunits: heterodimer (x-ray crystallography) [Thermus thermophilus]
Crystal structure: hanging drop vapor diffusion method, using 0.1 M sodium acetate buffer (NaOAc, pH 4.3,4.5), 1 M lithium chloride, 10% (w/v) polyethylene glycol 6000, 10-20% (v/v) glycerol, and 2-5% (v/v) dioxane, at 20°C [Thermus thermophilus]
Cloning: expressed in Escherichia coli BL21(DE3) cells [Thermus thermophilus]
Purification: Toyopearl SuperQ-650M column chromatography and nickel affinity column chromatography [Thermus thermophilus]
Names used: MTHFR [Thermus thermophilus]; NADH:CH2-H4folate oxidoreductase [Thermus thermophilus]

Villela, M.P.; Andrade, V.L.; Eccard, B.; Jordao, A.A.; Sertorio, J.T.; Tanus-Santos, J.E.; Silva, I.F.; Silveira, J.N.; Sandrim, V.C. Homocysteine and nitrite levels are modulated by MTHFR 677C>T polymorphism in obese women treated with simvastatin (2014), Clin. Exp. Pharmacol. Physiol., 41, 744-747 .
Organisms: Homo sapiens
Protein: MTHFR (P42898)
Variants: A222V (the 677C>T polymorphism located in methylenetetrahydrofolate reductase (NAD(P)H) (MTHFR) gene modulates the effects of this treatment on homocysteine and nitrite (as a biomarker of nitric oxide bioavailability) in obese women treated with simvastatin. Simvastatin treatment significantly reduces total cholesterol, low density lipoprotein-cholesterol, thiobarbituric acid-reactive substances, high-sensitivity C-reactive protein and homocysteine, whereas nitrite levels are increased. The reduction in homocysteine levels in carriers of the T allele is 20.3% compared with -9.4% in patients with the CC genotype. Importantly, before treatment, nitrite levels are significantly higher in patients with the CC genotype compared with T allele carriers, whereas after treatment these levels are similar between groups)
Application: medicine (obese women without comorbidities and carrying the T variant of the 677C>T (p.A222V) polymorphism of gene MTHFR exhibit benefits with simvastatin treatment, mainly in terms of increased NO levels)
Names used: MTHFR

Bezerra, G.A.; Holenstein, A.; Foster, W.R.; Xie, B.; Hicks, K.G.; Buerer, C.; Lutz, S.; Mukherjee, A.; Sarkar, D.; Bhattacharya, D.; Rutter, J.; Talukdar, A.; Brown, P.J.; Luo, M.; Shi, L.; Froese, D.S.; Yue, W.W. Identification of small molecule allosteric modulators of 5,10-methylenetetrahydrofolate reductase (MTHFR) by targeting its unique regulatory domain (2021), Biochimie, 183, 100-107 .
Organisms: Homo sapiens
Protein: MTHFR (P42898)
Natural substrates and products: 5,10-methylenetetrahydrofolate + NADPH + H+ <=> 5-methyltetrahydrofolate + NADP+
Cofactors: NADP+; NADPH
Inhibitors (-): (S)-SKI-72 (binds MTHFR via its allosteric domain with nanomolar affinity. Assay of MTHFR activity in the presence of (S)-SKI-72 demonstrates inhibition of purified enzyme with submicromolar potency and endogenous MTHFR from HEK293 cell lysate in the low micromolar range, both of which are lower than AdoMet. Nevertheless, unlike AdoMet, (S)-SKI-72 is unable to completely abolish MTHFR activity, even at very high concentrations); (S)-SKI-73 (a (S)-SKI-72 prodrug derivative, in which the 9'-amine moiety is cloaked with the trimethyl-locked quinone butanoate moiety, on intact HEK293 cells. Once (S)-SKI-73 passes inside the cell membrane, it is metabolised into (S)-SKI-72 and 60-N benzylhomosinefungin, which then accumulates inside the cell); the regulatory domain of MTHFR can be targeted by small molecules and presents (S)-SKI-72 as an excellent candidate for development of MTHFR inhibitors, docking study, overview. Phosphorylation of MTHFR, which occurs mainly in the N-terminal serine rich region, further sensitises the protein to this inhibition. Enzyme inhibition may be reversed by the binding of S-adenosylhomocysteine (AdoHcy), the demethylated form of Ado-Met, to the regulatory domain. (S)-SKI-72 exhibits poor membrane permeability; S-adenosyl-L-methionine (AdoMet, allosteric inhibitor); sinefungin
Ki: enzyme inhibition kinetics
KM: enzyme kinetics
Function: malfunction (MTHFR deficiency and upregulation result in diverse disease states, rendering it an attractive drug target. The activity of MTHFR is inhibited by the binding of S-adenosylmethionine (AdoMet) to an allosteric regulatory domain distal to the enzyme's active site); the active site constitutes a distinct fold with a druggable pocket. Identification of 4 compounds that stabilize the regulatory domain. Three compounds are sinefungin analogues, closely related to AdoMet and S-adenosylhomocysteine (AdoHcy). The strongest thermal stabilisation is provided by (S)-SKI-72, a potent inhibitor originally developed for protein arginine methyltransferase 4 (PRMT4), docking study, overview; physiological function (the folate and methionine cycles, constituting one-carbon metabolism, are critical pathways for cell survival. Intersecting these two cycles, 5,10-methylenetetrahydrofolate reductase (MTHFR) directs one-carbon units from the folate to methionine cycle, to be exclusively used for methionine and S-adenosylmethionine (AdoMet) synthesis)
Source tissue: HEK-239 cell
Post-translational modification: phosphoprotein (phosphorylation of MTHFR occurs mainly in the N-terminal serine rich region and further sensitises the protein to allosteric inhibition by adenosyl-L-methionine)
Variants: construction of a full-length (amino acids 1-656, hsMTHFRFL) enzyme variant, a second variant encompassing just the catalytic domain and the regulatory domain (amino acids 38-644, hsMTHFRCD-RD), and a thrid variant encompassing the regulatory domain and part of the linker region (amino acids 348-656, hsMTHFRRD)
Subunits: catalytic and regulatroy domain of the enzyme are connected by a linker sequence, domain organisation of MTHFR, structure mdoel (PDB ID 6FCX). Domain organisation of MTHFR overview
Names used: 5,10-methylenetetrahydrofolate reductase; MTHFR

Froese, D.; Kopec, J.; Rembeza, E.; Bezerra, G.; Oberholzer, A.; Suormala, T.; Lutz, S.; Chalk, R.; Borkowska, O.; Baumgartner, M.; Yue, W. Structural basis for the regulation of human 5,10-methylenetetrahydrofolate reductase by phosphorylation and S-adenosylmethionine inhibition (2018), Nat. Commun., 9, 2261 .
Organisms: Homo sapiens
Protein: MTHFR (P42898)
Natural substrates and products: 5,10-methylenetetrahydrofolate + NADPH + H+ <=> 5-methyltetrahydrofolate + NADP+
Cofactors: FAD is not required, NADPH is highly preferred before NADH; NADP+; NADPH
Inhibitors (-): S-adenosylmethionine (SAM, allosteric inhibition by the reaction product. MTHFR phosphorylation, identified on 11 N-terminal residues (16 in total), increases sensitivity to SAM binding and inhibition)
Ki: 0.0027 mM for S-adenosylmethionine (pH 6.6, 46°C, enzyme mutant HsMTHFR1-656); 0.021 mM for S-adenosylmethionine (pH 6.6, 46°C, enzyme mutant HsMTHFR38-644)
KM: Michaelis-Menten kinetics for wild-type and mutant enzymes; 0.0224 mM for 5,10-methylenetetrahydrofolate (pH 6.6, 46°C, enzyme mutant HsMTHFR1-656); 0.0235 mM for NADPH (pH 6.6, 46°C, enzyme mutant HsMTHFR38-644); 0.0255 mM for 5,10-methylenetetrahydrofolate (pH 6.6, 46°C, enzyme mutant HsMTHFR38-644); 0.0355 mM for NADPH (pH 6.6, 46°C, enzyme mutant HsMTHFR1-656)
kcat: 40.7 s-1 for NADPH (pH 6.6, 46°C, enzyme mutant HsMTHFR1-656); 40.7 s-1 for 5,10-methylenetetrahydrofolate (pH 6.6, 46°C, enzyme mutant HsMTHFR1-656); 51.4 s-1 for NADPH (pH 6.6, 46°C, enzyme mutant HsMTHFR38-644); 51.4 s-1 for 5,10-methylenetetrahydrofolate (pH 6.6, 46°C, enzyme mutant HsMTHFR38-644)
kcat/KM: 1146.5 mM-1 s-1 for NADPH (pH 6.6, 46°C, enzyme mutant HsMTHFR1-656); 1817 mM-1 s-1 for 5,10-methylenetetrahydrofolate (pH 6.6, 46°C, enzyme mutant HsMTHFR1-656); 2015.7 mM-1 s-1 for 5,10-methylenetetrahydrofolate (pH 6.6, 46°C, enzyme mutant HsMTHFR38-644); 2187.2 mM-1 s-1 for NADPH (pH 6.6, 46°C, enzyme mutant HsMTHFR38-644)
Function: evolution (human MTHFR is a 656 amino acid multi-domain protein, and the catalytic domain is conserved across evolution); malfunction (in accordance with its essential role, major and minor deficiencies of human MTHFR are the direct or indirect causes of human disease. Severe MTHFR deficiency is inherited in an autosomal recessive manner and is the most common inborn error of folate deficiency. Milder enzyme deficiencies, due to single nucleotide polymorphisms of the MTHFR gene, have been associated with various common disorders); metabolism (the folate and methionine cycles are crucial for biosynthesis of lipids, nucleotides and proteins, and production of the methyl donor S-adenosylmethionine (SAM). 5,10-methylenetetrahydrofolate reductase (MTHFR) represents a key regulatory connection between these cycles, generating 5-methyltetrahydrofolate for initiation of the methionine cycle, and undergoing allosteric inhibition by its end product SAM); human MTHFR reveals a unique architecture, appending the well-conserved catalytic TIM-barrel to a eukaryote-only SAM-binding domain. The latter domain of distinct fold provides the predominant interface for MTHFR homodimerization, positioning the N-terminal serine-rich phosphorylation region near the C-terminal SAM-binding domain. This explains how MTHFR phosphorylation, identified on 11 N-terminal residues (16 in total), increases sensitivity to SAM binding and inhibition. The 25-amino-acid inter-domain linker enables conformational plasticity and is proposed to be a key mediator of SAM regulation, molecular regulation of MTHFR, overview. The catalytic domain to form a beta8alpha8 (TIM) barrel, with residues critical for binding the cofactor FAD, the electron donor NADPH, and the product CH3-THF. The catalytic domain is sufficient for the entire catalytic cycle. Structure-function analysis, overview; physiological function (the folate and methionine cycles are crucial for biosynthesis of lipids, nucleotides and proteins, and production of the methyl donor S-adenosylmethionine (SAM). 5,10-methylenetetrahydrofolate reductase (MTHFR) represents a key regulatory connection between these cycles, generating 5-methyltetrahydrofolate for initiation of the methionine cycle, and undergoing allosteric inhibition by its end product SAM. Molecular regulation of MTHFR, overview. Phosphorylation does not alter MTHFR kinetic parameters. Phosphorylated MTHFR appeares to protect thermally unstable SAM from degradation to SAH, while the non-phosphorylated protein is unable to perform this function)
Post-translational modification: phosphoprotein (MTHFR phosphorylation, identified on 11 N-terminal residues (16 in total). MTHFR phosphorylation, identified on 11 N-terminal residues (16 in total), increases sensitivity to SAM binding and inhibition. The residues are Ser9, Ser10, Ser18, Ser20, Ser21, Ser23, Ser25, Ser26, Ser29, Ser30, and Thr34, located within the N-terminal serine-rich region, including the putative phosphorylation determining residue Thr34. Phosphorylation of three further amino acids in the catalytic domain (Tyr90, Thr94, and Ser103) and two in the regulatory domain (Ser394 and Thr451). Phosphorylation does not alter MTHFR kinetic parameters. Dimeric mutant HsMTHFR38-644 is not phosphorylated)
Variants: to examine the importance of the N-terminal serine-rich region to global protein phosphorylation, a recombinant HsMTHFR38-644 is produced, which removes the N-terminal 37 amino acids, including the entire serine-rich region as well as the poorly conserved C-terminal 12 amino acids predicted to be of high disorder. Purified HsMTHFR38-644 is not phosphorylated, determined by phosphorylation mapping, or native mass spectrometry, and treatment with CIP does not alter the protein molecular mass. Construction of truncated enzyme mutants, sMTHFR1-656 and HsMTHFR38-644. Dimeric mutant HsMTHFR38-644 is not phosphorylated
Subunits: dimer (an asymmetric MTHFR dimer with inter-domain flexibility. The extensive linker connects and interacts with both domains, the N-terminal catalytic domain (aa 40-337) consisting of an 8alpha/8beta TIM barrel, adorned with three extra alpha-helices, and the C-terminal regulatory domain (aa 363-644) making up a fold of two five-stranded beta-sheets arranged side-by-side in the core, flanked by a number of alpha-helices)
pH optimum: 6.6 (assay at)
Temperature optimum: 46 °C (assay at)
Crystal structure: purified enzyme in complex with FAD and SAH, X-ray diffraction structure determination and analysis at 2.5 A resolution
Names used: 5,10-methylenetetrahydrofolate reductase; HsMTHFR; MTHFR

Oeppinger, C.; Kremp, F.; Mueller, V. Is reduced ferredoxin the physiological electron donor for MetVF-type methylenetetrahydrofolate reductases in acetogenesis? A hypothesis (2022), Int. Microbiol., 25, 7588 .
Organisms: Clostridium ljungdahlii, Clostridium ljungdahlii DSM 13528
Protein: A0A162J7F3 [Clostridium ljungdahlii, Clostridium ljungdahlii DSM 13528]
Reaction and mechanism: 5-methyltetrahydrofolate + NAD(P)+ = 5,10-methylenetetrahydrofolate + NAD(P)H + H+ (MTHFR is proposed to use the mechanism of flavin-based electron bifurcation) [Clostridium ljungdahlii]
Natural substrates and products: 5,10-methylenetetrahydrofolate + ferredoxin <=> 5-methyltetrahydrofolate + reduced ferredoxin [Clostridium ljungdahlii, Clostridium ljungdahlii DSM 13528]
Substrates and products: reduced methyl viologen is used as electron donor and the MVred:methylene-THF oxidoreductase activity is followed during the purification procedure. Analysis of carbon and electron flow during acetogenesis from H2 + CO2 or CO [Clostridium ljungdahlii, Clostridium ljungdahlii DSM 13528]
Cofactors: Ferredoxin (physiological cofactor) [Clostridium ljungdahlii]; FMN (the enzyme contains 1.87 mol FMN per mol dimeric heterodimer. MetF binds the flavin) [Clostridium ljungdahlii]; NADH and NADPH are not used as electron donor, but reduced ferredoxin is. The enzyme possesses two predicted 4Fe-4S-clusters in MetV [Clostridium ljungdahlii]
Metals and ions: Fe2+ (the enzyme dimer has 14.9 mol iron per mol enzyme, it possesses two 4Fe-4S-clusters) [Clostridium ljungdahlii]; the enzyme dimer has 16.2 mol acid-labile sulfur per mol enzyme [Clostridium ljungdahlii]
Specific activity: 156.1 µmol/min/mg (purified native enzyme, pH 7.0, 37°C) [Clostridium ljungdahlii]
Function: depending on the electron donor for methylene-THF reduction, different amounts of ATP can be synthesized [Clostridium ljungdahlii]; physiological function (possible role of the enzyme in acetogenesis, overview) [Clostridium ljungdahlii]
Localisation: cytosol [Clostridium ljungdahlii]
Subunits: heterodimer ((1 * 35000 + 1 * 23000)2, SDS-PAGE) [Clostridium ljungdahlii]; the MetVF-type enzyme is a dimer consisting of two of MetVF heterodimers [Clostridium ljungdahlii]
Molecular weight: 106000 Da (analytical gel filtration) [Clostridium ljungdahlii]
pH optimum: 7 [Clostridium ljungdahlii]
pH range: 5-9 (2% activity remain at pH 5.0, and 6% activity at pH 9.0) [Clostridium ljungdahlii]
Temperature optimum: 37 °C [Clostridium ljungdahlii]
Thermal stability: 20-80 °C (the activity is relatively stable between 37°C and 50°C but decreases to 56% at 20°C and 23% at 80°C) [Clostridium ljungdahlii]
Cloning: gene metVF [Clostridium ljungdahlii]
Purification: native enzyme 57.6fold from cytoplasm by anion exchange chromatography, hydrophobic interaction chromatography, and gel filtration [Clostridium ljungdahlii]
Names used: methylenetetrahydrofolate reductase [Clostridium ljungdahlii]; MetVF-type methylenetetrahydrofolate reductase [Clostridium ljungdahlii]; MTHFR [Clostridium ljungdahlii]; type II-MTHFR [Clostridium ljungdahlii]